MNXR123011: reaction in the MetaNetX namespace

Reaction: UDP + H(+) + (digitoxigenin-3beta-yl)-beta-D-quinovoside = UDP-alpha-D-quinovose + digitoxigenin
Mass and charge balanced.
Compounds:
- UDP (MNXM1102128; chebi:58223), C9H11N2O12P2, charge -3, SMILES O=C1C=CN([C@@H]2O[C@H](COP(=O)([O-])OP(=O)([O-])[O-])[C@@H](O)[C@H]2O)C(=O)N1
- H(+) (MNXM1; mnx:PROTON), H, charge 1, SMILES [H+]
- (digitoxigenin-3beta-yl)-beta-D-quinovoside (MNXM731658; metacycM:CPD-10540), C29H44O8, charge 0, SMILES C[C@H]1O[C@@H](O[C@H]2CC[C@@]3(C)[C@H](CC[C@@H]4[C@@H]3CC[C@]3(C)[C@@H](C5=CC(=O)OC5)CC[C@]43O)C2)[C@H](O)[C@@H](O)[C@@H]1O
- UDP-alpha-D-quinovose (MNXM1364008; metacycM:CPD-10544), C15H22N2O16P2, charge -2, SMILES C[C@H]1O[C@H](OP(=O)([O-])OP(=O)([O-])OC[C@H]2O[C@@H](N3C=CC(=O)NC3=O)[C@H](O)[C@@H]2O)[C@H](O)[C@@H](O)[C@@H]1O
- digitoxigenin (MNXM50693; chebi:42219), C23H34O4, charge 0, SMILES C[C@]12CC[C@H](O)C[C@H]1CC[C@@H]1[C@@H]2CC[C@]2(C)[C@@H](C3=CC(=O)OC3)CC[C@]12O
EC numbers: 2.4.1.M58

The same reaction in each source database:
- MetaCyc RXN-9824: UDP-alpha-D-quinovose + digitoxigenin => (digitoxigenin-3beta-yl)-beta-D-quinovoside + UDP + H+
